SKN-1 in the development of C
Role of Nrf2/HO-1 system in development, oxidative stress response and diseases: an evolutionarily conserved mechanism. Agnieszka Loboda, et al. Cell Mol Life Sci. 2016;73:3221-3247. PMC4967105, Fig. 3

The role of SKN-1 in the development of C. elegans. In the early embryo skn-1 mRNA is deposited in both cells: AB and P1, but the level of SKN-1 protein is higher in the posterior cell (P1). This asymmetry is regulated by EEL-1, which binds SKN-1 and targets it to degradation mainly in AB cell. After division AB cell forms Aba (anterior) and ABp (posterior) cells and P1 forms P2 and EMS cells. In this four-cell embryo, SKN-1 is concentrated mostly in EMS cell. In the next step, EMS divides into the mesodermal MS precursor, which develop into pharynx and muscles, and the endodermal E precursor, which generates intestine cells. SKN-1 increases level of the transcription factors MED-1 and MED-2, which in turn activates end-1,3 transcription. In MS cell POP-1 protein inhibits END-1,3, whereas MED-1 and MED-2 activate transcription factors: tbx-35 and ceh-51, which are crucial for mesoderm development. In E cell POP-1 is modified on Wnt/β-catenin-dependent pathway, what activates END-1,3. END-1,3 cooperate with each other to increase the level of ELT-2, which starts intestine development

Possible Homo sapiens genes, matched automatically to the figure's text: HLA-DRB1, CTNNB1, POP1, MED1
